Equation: 6-decylubiquinone + 2 thiosulfate = 6-decylubiquinol + tetrathionate
Participants:
- 6-decylubiquinone: CHEBI:52020; formula C19H30O4, charge 0; SMILES CCCCCCCCCCC1=C(C)C(=O)C(OC)=C(OC)C1=O
- 2 x thiosulfate [trioxidosulfanidosulfate(1−)]: CHEBI:33542; formula HO3S2, charge -1; SMILES O=S(=O)([O-])S
- 6-decylubiquinol: CHEBI:52021; formula C19H32O4, charge 0; SMILES CCCCCCCCCCc1c(C)c(O)c(OC)c(OC)c1O
- tetrathionate [tetrathionate(2−)]: CHEBI:15226; formula O6S4, charge -2; SMILES O=S(=O)([O-])SSS(=O)(=O)[O-]
Reaction SMILES (left to right): CCCCCCCCCCC1=C(C)C(=O)C(OC)=C(OC)C1=O.[H]SS(=O)(=O)[O-].[H]SS(=O)(=O)[O-]>>CCCCCCCCCCC1=C(O)C(OC)=C(OC)C(O)=C1C.O=S(=O)([O-])SSS(=O)(=O)[O-]
Status: approved, chemically balanced.

Enzymes curated in Swiss-Prot (2 proteins, 1 organisms):
- Acidianus ambivalens (Desulfurolobus ambivalens): doxD (P97207; experimental; PMID:15306018); doxA (P97224; experimental; PMID:15306018)

Literature: PMID:15306018

Enzyme classification: EC 1.8.5.2, thiosulfate dehydrogenase (quinone)
Gene Ontology function: GO:0043831 thiosulfate dehydrogenase (quinone) activity
Cross-references: MetaCyc 1.8.5.2-RXN; KEGG R07177
Rhea entry RHEA:10936.
